Pathway figure: KEGG pathview maps for phagosome pathway (A) and antigen processing and presentation pathway (B)
Paper: Caspofungin enhances antifungal immunity in human blood through transcriptional reprogramming. Aia Shehata, et al. Microlife. 2026;7(NA). PMC12906344, F6
Automatic matches of the figure's words to Homo sapiens gene names (unchecked): VAMP3, STX18, CALR, RILP, STX7, TUBB, CD14, TLR4, TLR2, TLR6, MARCO, CD36, MPO, TNF, IFNG, TAPBP, CANX, B2M, CTSB, CD4, CIITA

Caption: KEGG pathview maps for phagosome pathway (A) and antigen processing and presentation pathway (B). Gene expression changes in whole blood during ECHS/FKSwt infection are displayed as log2(fold-change) for CAS⁺ versus CAS⁻ conditions
